Relations of Homo sapiens ZDHHC12-DT in Comparative Toxicogenomics Database, through Pathway Commons

ZDHHC12-DT is affected by 17beta-estradiol [PMID 31614463].